Organism: Danio rerio
Source: miRTarBase
Content: experimentally tested microRNA to target interactions; genes are those of the organism named

Repressed targets with strong evidence (22):
- actb1 (actin, beta 1): Luciferase reporter assay; PMID 19240126
- alg9 (ALG9 alpha-1,2-mannosyltransferase): Luciferase reporter assay; PMID 19240126
- ap2m1b (adaptor related protein complex 2 subunit mu 1b): Luciferase reporter assay; PMID 19240126
- arcn1b (archain 1b): Luciferase reporter assay; PMID 19240126
- arpc4l (actin related protein 2/3 complex, subunit 4, like): Luciferase reporter assay; PMID 19240126
- atp6v0d1 (ATPase H+ transporting V0 subunit d1): Luciferase reporter assay; PMID 19240126
- atp6v1b2a (ATPase H+ transporting V1 subunit B2a): Luciferase reporter assay; PMID 19240126
- atp6v1e1b (ATPase H+ transporting V1 subunit E1b): Luciferase reporter assay; PMID 19240126
- cnn2 (calponin 2): Luciferase reporter assay; PMID 19240126
- cnn3a (calponin 3, acidic a): Luciferase reporter assay; PMID 19240126
- copz1 (coat protein complex I subunit zeta 1): Luciferase reporter assay; PMID 19240126
- ddx18 (DEAD-box helicase 18): Luciferase reporter assay; PMID 19240126
- hand2 (heart and neural crest derivatives expressed 2): Luciferase reporter assay (site GACAUUGGAUAUUUGAGG, AAAAACCAUUCCAUUU); PMID 15951802
- idh1 (isocitrate dehydrogenase (NADP(+)) 1): Luciferase reporter assay; PMID 19240126
- nherf1a (NHERF family PDZ scaffold protein 1a): Luciferase reporter assay; PMID 19240126
- pdlim1 (PDZ and LIM domain 1 (elfin)): Luciferase reporter assay; PMID 19240126
- pfn2a (profilin 2a): Luciferase reporter assay; PMID 19240126
- rab13 (RAB13, member RAS oncogene family): Luciferase reporter assay; PMID 19240126
- smarca5 (SNF2 related chromatin remodeling ATPase 5): Luciferase reporter assay; PMID 19240126
- smarcb1b (SWI/SNF related BAF chromatin remodeling complex subunit B1b): Luciferase reporter assay; PMID 19240126
- spryd7b (SPRY domain containing 7b): Luciferase reporter assay; PMID 19240126
- vegfaa (vascular endothelial growth factor Aa): ELISA, Luciferase reporter assay, Northern blot, qRT-PCR, Western blot (site AAACCUAGGGAAGAACAUUCCU, AUCAGUGACUUUUGACAUUCCA); PMID 23132244

microRNA: dre-miR-1
